T-box(Thr) regulon
Lactobacillus helveticus DPC 4571, RegPrecise 3

Biological process: Amino acid metabolism
Effector: Thr-tRNA
Regulator family: RF00230
Regulog: T-box(Thr) - Lactobacillaceae
Regulator type: RNA regulatory element
Size: 1 genes in 1 operons
Method: comparative genomics reconstruction; positions are relative to the first gene's start codon

Regulated operons:
Operon thrS
  Element: ATAATGAGAGTTAAT... at -253 (score 37.8)
  thrS (lhv_1611): Threonyl-tRNA synthetase (EC 6.1.1.3)
